# Glycerol-3-phosphate dehydrogenase [NAD+], cytoplasmic (gene GPD1, UniProt Q5EA88, BMDBP00931) (part 9 of 47)

Organism: Bos taurus

## Pathways
Cardiolipin Biosynthesis CL(18:1(11Z)/22:5(7Z,10Z,13Z,16Z,19Z)/22:5(4Z,7Z,10Z,13Z,16Z)/22:5(4Z,7Z,10Z,13Z,16Z)) (SMP0079032); Cardiolipin Biosynthesis CL(18:1(11Z)/22:5(7Z,10Z,13Z,16Z,19Z)/22:5(4Z,7Z,10Z,13Z,16Z)/22:5(7Z,10Z,13Z,16Z,19Z)) (SMP0079033); Cardiolipin Biosynthesis CL(18:1(11Z)/22:5(7Z,10Z,13Z,16Z,19Z)/22:5(4Z,7Z,10Z,13Z,16Z)/22:6(4Z,7Z,10Z,13Z,16Z,19Z)) (SMP0079034); Cardiolipin Biosynthesis CL(18:1(11Z)/22:5(7Z,10Z,13Z,16Z,19Z)/22:5(7Z,10Z,13Z,16Z,19Z)/16:0) (SMP0079035); Cardiolipin Biosynthesis CL(18:1(11Z)/22:5(7Z,10Z,13Z,16Z,19Z)/22:5(7Z,10Z,13Z,16Z,19Z)/16:1(9Z)) (SMP0079036); Cardiolipin Biosynthesis CL(18:1(11Z)/22:5(7Z,10Z,13Z,16Z,19Z)/22:5(7Z,10Z,13Z,16Z,19Z)/18:0) (SMP0079037); Cardiolipin Biosynthesis CL(18:1(11Z)/22:5(7Z,10Z,13Z,16Z,19Z)/22:5(7Z,10Z,13Z,16Z,19Z)/18:1(11Z)) (SMP0079038); Cardiolipin Biosynthesis CL(18:1(11Z)/22:5(7Z,10Z,13Z,16Z,19Z)/22:5(7Z,10Z,13Z,16Z,19Z)/18:1(9Z)) (SMP0079039); Cardiolipin Biosynthesis CL(18:1(11Z)/22:5(7Z,10Z,13Z,16Z,19Z)/22:5(7Z,10Z,13Z,16Z,19Z)/18:2(9Z,12Z)) (SMP0079040); Cardiolipin Biosynthesis CL(18:1(11Z)/22:5(7Z,10Z,13Z,16Z,19Z)/22:5(7Z,10Z,13Z,16Z,19Z)/20:4(5Z,8Z,11Z,14Z)) (SMP0079041); Cardiolipin Biosynthesis CL(18:1(11Z)/22:5(7Z,10Z,13Z,16Z,19Z)/22:5(7Z,10Z,13Z,16Z,19Z)/22:5(4Z,7Z,10Z,13Z,16Z)) (SMP0079042); Cardiolipin Biosynthesis CL(18:1(11Z)/22:5(7Z,10Z,13Z,16Z,19Z)/22:5(7Z,10Z,13Z,16Z,19Z)/22:5(7Z,10Z,13Z,16Z,19Z)) (SMP0079043); Cardiolipin Biosynthesis CL(18:1(11Z)/22:5(7Z,10Z,13Z,16Z,19Z)/22:5(7Z,10Z,13Z,16Z,19Z)/22:6(4Z,7Z,10Z,13Z,16Z,19Z)) (SMP0079044); Cardiolipin Biosynthesis CL(18:1(11Z)/22:5(7Z,10Z,13Z,16Z,19Z)/22:6(4Z,7Z,10Z,13Z,16Z,19Z)/18:1(11Z)) (SMP0079045); Cardiolipin Biosynthesis CL(18:1(11Z)/22:5(7Z,10Z,13Z,16Z,19Z)/22:6(4Z,7Z,10Z,13Z,16Z,19Z)/18:1(9Z)) (SMP0079046); Cardiolipin Biosynthesis CL(18:1(11Z)/22:5(7Z,10Z,13Z,16Z,19Z)/22:6(4Z,7Z,10Z,13Z,16Z,19Z)/22:5(4Z,7Z,10Z,13Z,16Z)) (SMP0079047); Cardiolipin Biosynthesis CL(18:1(11Z)/22:5(7Z,10Z,13Z,16Z,19Z)/22:6(4Z,7Z,10Z,13Z,16Z,19Z)/22:5(7Z,10Z,13Z,16Z,19Z)) (SMP0079048); Cardiolipin Biosynthesis CL(18:1(11Z)/22:5(7Z,10Z,13Z,16Z,19Z)/22:6(4Z,7Z,10Z,13Z,16Z,19Z)/22:6(4Z,7Z,10Z,13Z,16Z,19Z)) (SMP0079049); Cardiolipin Biosynthesis CL(18:1(11Z)/22:6(4Z,7Z,10Z,13Z,16Z,19Z)/18:1(11Z)/22:6(4Z,7Z,10Z,13Z,16Z,19Z)) (SMP0079050); Cardiolipin Biosynthesis CL(18:1(11Z)/22:6(4Z,7Z,10Z,13Z,16Z,19Z)/18:1(9Z)/16:0) (SMP0079051); Cardiolipin Biosynthesis CL(18:1(11Z)/22:6(4Z,7Z,10Z,13Z,16Z,19Z)/18:1(9Z)/16:1(9Z)) (SMP0079052); Cardiolipin Biosynthesis CL(18:1(11Z)/22:6(4Z,7Z,10Z,13Z,16Z,19Z)/18:1(9Z)/18:0) (SMP0079053); Cardiolipin Biosynthesis CL(18:1(11Z)/22:6(4Z,7Z,10Z,13Z,16Z,19Z)/18:1(9Z)/18:1(11Z)) (SMP0079054); Cardiolipin Biosynthesis CL(18:1(11Z)/22:6(4Z,7Z,10Z,13Z,16Z,19Z)/18:1(9Z)/18:1(9Z)) (SMP0079055); Cardiolipin Biosynthesis CL(18:1(11Z)/22:6(4Z,7Z,10Z,13Z,16Z,19Z)/18:1(9Z)/18:2(9Z,12Z)) (SMP0079056); Cardiolipin Biosynthesis CL(18:1(11Z)/22:6(4Z,7Z,10Z,13Z,16Z,19Z)/18:1(9Z)/20:4(5Z,8Z,11Z,14Z)) (SMP0079057); Cardiolipin Biosynthesis CL(18:1(11Z)/22:6(4Z,7Z,10Z,13Z,16Z,19Z)/18:1(9Z)/22:5(4Z,7Z,10Z,13Z,16Z)) (SMP0079058); Cardiolipin Biosynthesis CL(18:1(11Z)/22:6(4Z,7Z,10Z,13Z,16Z,19Z)/18:1(9Z)/22:5(7Z,10Z,13Z,16Z,19Z)) (SMP0079059); Cardiolipin Biosynthesis CL(18:1(11Z)/22:6(4Z,7Z,10Z,13Z,16Z,19Z)/18:1(9Z)/22:6(4Z,7Z,10Z,13Z,16Z,19Z)) (SMP0079060); Cardiolipin Biosynthesis CL(18:1(11Z)/22:6(4Z,7Z,10Z,13Z,16Z,19Z)/18:2(9Z,12Z)/18:1(11Z)) (SMP0079061); Cardiolipin Biosynthesis CL(18:1(11Z)/22:6(4Z,7Z,10Z,13Z,16Z,19Z)/18:2(9Z,12Z)/18:1(9Z)) (SMP0079062); Cardiolipin Biosynthesis CL(18:1(11Z)/22:6(4Z,7Z,10Z,13Z,16Z,19Z)/18:2(9Z,12Z)/18:2(9Z,12Z)) (SMP0079063); Cardiolipin Biosynthesis CL(18:1(11Z)/22:6(4Z,7Z,10Z,13Z,16Z,19Z)/18:2(9Z,12Z)/22:6(4Z,7Z,10Z,13Z,16Z,19Z)) (SMP0079064); Cardiolipin Biosynthesis CL(18:1(11Z)/22:6(4Z,7Z,10Z,13Z,16Z,19Z)/20:4(5Z,8Z,11Z,14Z)/18:1(11Z)) (SMP0079065); Cardiolipin Biosynthesis CL(18:1(11Z)/22:6(4Z,7Z,10Z,13Z,16Z,19Z)/20:4(5Z,8Z,11Z,14Z)/18:1(9Z)) (SMP0079066); Cardiolipin Biosynthesis CL(18:1(11Z)/22:6(4Z,7Z,10Z,13Z,16Z,19Z)/20:4(5Z,8Z,11Z,14Z)/20:4(5Z,8Z,11Z,14Z)) (SMP0079067); Cardiolipin Biosynthesis CL(18:1(11Z)/22:6(4Z,7Z,10Z,13Z,16Z,19Z)/20:4(5Z,8Z,11Z,14Z)/22:6(4Z,7Z,10Z,13Z,16Z,19Z)) (SMP0079068); Cardiolipin Biosynthesis CL(18:1(11Z)/22:6(4Z,7Z,10Z,13Z,16Z,19Z)/22:5(4Z,7Z,10Z,13Z,16Z)/18:1(11Z)) (SMP0079069); Cardiolipin Biosynthesis CL(18:1(11Z)/22:6(4Z,7Z,10Z,13Z,16Z,19Z)/22:5(4Z,7Z,10Z,13Z,16Z)/18:1(9Z)) (SMP0079070); Cardiolipin Biosynthesis CL(18:1(11Z)/22:6(4Z,7Z,10Z,13Z,16Z,19Z)/22:5(4Z,7Z,10Z,13Z,16Z)/22:5(4Z,7Z,10Z,13Z,16Z)) (SMP0079071); Cardiolipin Biosynthesis CL(18:1(11Z)/22:6(4Z,7Z,10Z,13Z,16Z,19Z)/22:5(4Z,7Z,10Z,13Z,16Z)/22:5(7Z,10Z,13Z,16Z,19Z)) (SMP0079072); Cardiolipin Biosynthesis CL(18:1(11Z)/22:6(4Z,7Z,10Z,13Z,16Z,19Z)/22:5(4Z,7Z,10Z,13Z,16Z)/22:6(4Z,7Z,10Z,13Z,16Z,19Z)) (SMP0079073); Cardiolipin Biosynthesis CL(18:1(11Z)/22:6(4Z,7Z,10Z,13Z,16Z,19Z)/22:5(7Z,10Z,13Z,16Z,19Z)/18:1(11Z)) (SMP0079074); Cardiolipin Biosynthesis CL(18:1(11Z)/22:6(4Z,7Z,10Z,13Z,16Z,19Z)/22:5(7Z,10Z,13Z,16Z,19Z)/18:1(9Z)) (SMP0079075); Cardiolipin Biosynthesis CL(18:1(11Z)/22:6(4Z,7Z,10Z,13Z,16Z,19Z)/22:5(7Z,10Z,13Z,16Z,19Z)/22:5(4Z,7Z,10Z,13Z,16Z)) (SMP0079076); Cardiolipin Biosynthesis CL(18:1(11Z)/22:6(4Z,7Z,10Z,13Z,16Z,19Z)/22:5(7Z,10Z,13Z,16Z,19Z)/22:5(7Z,10Z,13Z,16Z,19Z)) (SMP0079077); Cardiolipin Biosynthesis CL(18:1(11Z)/22:6(4Z,7Z,10Z,13Z,16Z,19Z)/22:5(7Z,10Z,13Z,16Z,19Z)/22:6(4Z,7Z,10Z,13Z,16Z,19Z)) (SMP0079078); Cardiolipin Biosynthesis CL(18:1(11Z)/22:6(4Z,7Z,10Z,13Z,16Z,19Z)/22:6(4Z,7Z,10Z,13Z,16Z,19Z)/16:0) (SMP0079079); Cardiolipin Biosynthesis CL(18:1(11Z)/22:6(4Z,7Z,10Z,13Z,16Z,19Z)/22:6(4Z,7Z,10Z,13Z,16Z,19Z)/16:1(9Z)) (SMP0079080); Cardiolipin Biosynthesis CL(18:1(11Z)/22:6(4Z,7Z,10Z,13Z,16Z,19Z)/22:6(4Z,7Z,10Z,13Z,16Z,19Z)/18:0) (SMP0079081); Cardiolipin Biosynthesis CL(18:1(11Z)/22:6(4Z,7Z,10Z,13Z,16Z,19Z)/22:6(4Z,7Z,10Z,13Z,16Z,19Z)/18:1(11Z)) (SMP0079082); Cardiolipin Biosynthesis CL(18:1(11Z)/22:6(4Z,7Z,10Z,13Z,16Z,19Z)/22:6(4Z,7Z,10Z,13Z,16Z,19Z)/18:1(9Z)) (SMP0079083); Cardiolipin Biosynthesis CL(18:1(11Z)/22:6(4Z,7Z,10Z,13Z,16Z,19Z)/22:6(4Z,7Z,10Z,13Z,16Z,19Z)/18:2(9Z,12Z)) (SMP0079084); Cardiolipin Biosynthesis CL(18:1(11Z)/22:6(4Z,7Z,10Z,13Z,16Z,19Z)/22:6(4Z,7Z,10Z,13Z,16Z,19Z)/20:4(5Z,8Z,11Z,14Z)) (SMP0079085); Cardiolipin Biosynthesis CL(18:1(11Z)/22:6(4Z,7Z,10Z,13Z,16Z,19Z)/22:6(4Z,7Z,10Z,13Z,16Z,19Z)/22:5(4Z,7Z,10Z,13Z,16Z)) (SMP0079086); Cardiolipin Biosynthesis CL(18:1(11Z)/22:6(4Z,7Z,10Z,13Z,16Z,19Z)/22:6(4Z,7Z,10Z,13Z,16Z,19Z)/22:5(7Z,10Z,13Z,16Z,19Z)) (SMP0079087); Cardiolipin Biosynthesis CL(18:1(11Z)/22:6(4Z,7Z,10Z,13Z,16Z,19Z)/22:6(4Z,7Z,10Z,13Z,16Z,19Z)/22:6(4Z,7Z,10Z,13Z,16Z,19Z)) (SMP0079088); Cardiolipin Biosynthesis CL(18:1(9Z)/16:0/18:1(9Z)/16:0) (SMP0079089); Cardiolipin Biosynthesis CL(18:1(9Z)/16:0/18:1(9Z)/16:1(9Z)) (SMP0079090); Cardiolipin Biosynthesis CL(18:1(9Z)/16:0/18:1(9Z)/18:0) (SMP0079091); Cardiolipin Biosynthesis CL(18:1(9Z)/16:0/18:1(9Z)/18:1(11Z)) (SMP0079092); Cardiolipin Biosynthesis CL(18:1(9Z)/16:0/18:1(9Z)/18:1(9Z)) (SMP0079093); Cardiolipin Biosynthesis CL(18:1(9Z)/16:0/18:1(9Z)/18:2(9Z,12Z)) (SMP0079094); Cardiolipin Biosynthesis CL(18:1(9Z)/16:0/18:1(9Z)/20:4(5Z,8Z,11Z,14Z)) (SMP0079095); Cardiolipin Biosynthesis CL(18:1(9Z)/16:0/18:1(9Z)/22:5(4Z,7Z,10Z,13Z,16Z)) (SMP0079096); Cardiolipin Biosynthesis CL(18:1(9Z)/16:0/18:1(9Z)/22:5(7Z,10Z,13Z,16Z,19Z)) (SMP0079097); Cardiolipin Biosynthesis CL(18:1(9Z)/16:0/18:1(9Z)/22:6(4Z,7Z,10Z,13Z,16Z,19Z)) (SMP0079098); Cardiolipin Biosynthesis CL(18:1(9Z)/16:0/18:2(9Z,12Z)/16:0) (SMP0079099); Cardiolipin Biosynthesis CL(18:1(9Z)/16:0/18:2(9Z,12Z)/18:1(11Z)) (SMP0079100); Cardiolipin Biosynthesis CL(18:1(9Z)/16:0/18:2(9Z,12Z)/18:1(9Z)) (SMP0079101); Cardiolipin Biosynthesis CL(18:1(9Z)/16:0/18:2(9Z,12Z)/18:2(9Z,12Z)) (SMP0079102); Cardiolipin Biosynthesis CL(18:1(9Z)/16:0/20:4(5Z,8Z,11Z,14Z)/16:0) (SMP0079103); Cardiolipin Biosynthesis CL(18:1(9Z)/16:0/20:4(5Z,8Z,11Z,14Z)/18:1(11Z)) (SMP0079104); Cardiolipin Biosynthesis CL(18:1(9Z)/16:0/20:4(5Z,8Z,11Z,14Z)/18:1(9Z)) (SMP0079105); Cardiolipin Biosynthesis CL(18:1(9Z)/16:0/20:4(5Z,8Z,11Z,14Z)/20:4(5Z,8Z,11Z,14Z)) (SMP0079106); Cardiolipin Biosynthesis CL(18:1(9Z)/16:0/22:5(4Z,7Z,10Z,13Z,16Z)/16:0) (SMP0079107); Cardiolipin Biosynthesis CL(18:1(9Z)/16:0/22:5(4Z,7Z,10Z,13Z,16Z)/18:1(11Z)) (SMP0079108); Cardiolipin Biosynthesis CL(18:1(9Z)/16:0/22:5(4Z,7Z,10Z,13Z,16Z)/18:1(9Z)) (SMP0079109); Cardiolipin Biosynthesis CL(18:1(9Z)/16:0/22:5(4Z,7Z,10Z,13Z,16Z)/22:5(4Z,7Z,10Z,13Z,16Z)) (SMP0079110); Cardiolipin Biosynthesis CL(18:1(9Z)/16:0/22:5(4Z,7Z,10Z,13Z,16Z)/22:5(7Z,10Z,13Z,16Z,19Z)) (SMP0079111); Cardiolipin Biosynthesis CL(18:1(9Z)/16:0/22:5(7Z,10Z,13Z,16Z,19Z)/16:0) (SMP0079112); Cardiolipin Biosynthesis CL(18:1(9Z)/16:0/22:5(7Z,10Z,13Z,16Z,19Z)/18:1(11Z)) (SMP0079113); Cardiolipin Biosynthesis CL(18:1(9Z)/16:0/22:5(7Z,10Z,13Z,16Z,19Z)/18:1(9Z)) (SMP0079114); Cardiolipin Biosynthesis CL(18:1(9Z)/16:0/22:5(7Z,10Z,13Z,16Z,19Z)/22:5(4Z,7Z,10Z,13Z,16Z)) (SMP0079115); Cardiolipin Biosynthesis CL(18:1(9Z)/16:0/22:5(7Z,10Z,13Z,16Z,19Z)/22:5(7Z,10Z,13Z,16Z,19Z)) (SMP0079116); Cardiolipin Biosynthesis CL(18:1(9Z)/16:0/22:6(4Z,7Z,10Z,13Z,16Z,19Z)/16:0) (SMP0079117); Cardiolipin Biosynthesis CL(18:1(9Z)/16:0/22:6(4Z,7Z,10Z,13Z,16Z,19Z)/18:1(11Z)) (SMP0079118); Cardiolipin Biosynthesis CL(18:1(9Z)/16:0/22:6(4Z,7Z,10Z,13Z,16Z,19Z)/18:1(9Z)) (SMP0079119); Cardiolipin Biosynthesis CL(18:1(9Z)/16:0/22:6(4Z,7Z,10Z,13Z,16Z,19Z)/22:6(4Z,7Z,10Z,13Z,16Z,19Z)) (SMP0079120); Cardiolipin Biosynthesis CL(18:1(9Z)/16:1(9Z)/18:1(9Z)/16:1(9Z)) (SMP0079121); Cardiolipin Biosynthesis CL(18:1(9Z)/16:1(9Z)/18:1(9Z)/18:1(11Z)) (SMP0079122); Cardiolipin Biosynthesis CL(18:1(9Z)/16:1(9Z)/18:1(9Z)/18:1(9Z)) (SMP0079123); Cardiolipin Biosynthesis CL(18:1(9Z)/16:1(9Z)/18:1(9Z)/18:2(9Z,12Z)) (SMP0079124); Cardiolipin Biosynthesis CL(18:1(9Z)/16:1(9Z)/18:1(9Z)/20:4(5Z,8Z,11Z,14Z)) (SMP0079125); Cardiolipin Biosynthesis CL(18:1(9Z)/16:1(9Z)/18:1(9Z)/22:5(4Z,7Z,10Z,13Z,16Z)) (SMP0079126); Cardiolipin Biosynthesis CL(18:1(9Z)/16:1(9Z)/18:1(9Z)/22:5(7Z,10Z,13Z,16Z,19Z)) (SMP0079127); Cardiolipin Biosynthesis CL(18:1(9Z)/16:1(9Z)/18:1(9Z)/22:6(4Z,7Z,10Z,13Z,16Z,19Z)) (SMP0079128); Cardiolipin Biosynthesis CL(18:1(9Z)/16:1(9Z)/18:2(9Z,12Z)/16:1(9Z)) (SMP0079129); Cardiolipin Biosynthesis CL(18:1(9Z)/16:1(9Z)/18:2(9Z,12Z)/18:1(11Z)) (SMP0079130); Cardiolipin Biosynthesis CL(18:1(9Z)/16:1(9Z)/18:2(9Z,12Z)/18:1(9Z)) (SMP0079131); Cardiolipin Biosynthesis CL(18:1(9Z)/16:1(9Z)/18:2(9Z,12Z)/18:2(9Z,12Z)) (SMP0079132); Cardiolipin Biosynthesis CL(18:1(9Z)/16:1(9Z)/20:4(5Z,8Z,11Z,14Z)/16:1(9Z)) (SMP0079133); Cardiolipin Biosynthesis CL(18:1(9Z)/16:1(9Z)/20:4(5Z,8Z,11Z,14Z)/18:1(11Z)) (SMP0079134); Cardiolipin Biosynthesis CL(18:1(9Z)/16:1(9Z)/20:4(5Z,8Z,11Z,14Z)/18:1(9Z)) (SMP0079135); Cardiolipin Biosynthesis CL(18:1(9Z)/16:1(9Z)/20:4(5Z,8Z,11Z,14Z)/20:4(5Z,8Z,11Z,14Z)) (SMP0079136); Cardiolipin Biosynthesis CL(18:1(9Z)/16:1(9Z)/22:5(4Z,7Z,10Z,13Z,16Z)/16:1(9Z)) (SMP0079137); Cardiolipin Biosynthesis CL(18:1(9Z)/16:1(9Z)/22:5(4Z,7Z,10Z,13Z,16Z)/18:1(11Z)) (SMP0079138); Cardiolipin Biosynthesis CL(18:1(9Z)/16:1(9Z)/22:5(4Z,7Z,10Z,13Z,16Z)/18:1(9Z)) (SMP0079139); Cardiolipin Biosynthesis CL(18:1(9Z)/16:1(9Z)/22:5(4Z,7Z,10Z,13Z,16Z)/22:5(4Z,7Z,10Z,13Z,16Z)) (SMP0079140); Cardiolipin Biosynthesis CL(18:1(9Z)/16:1(9Z)/22:5(4Z,7Z,10Z,13Z,16Z)/22:5(7Z,10Z,13Z,16Z,19Z)) (SMP0079141); Cardiolipin Biosynthesis CL(18:1(9Z)/16:1(9Z)/22:5(7Z,10Z,13Z,16Z,19Z)/16:1(9Z)) (SMP0079142); Cardiolipin Biosynthesis CL(18:1(9Z)/16:1(9Z)/22:5(7Z,10Z,13Z,16Z,19Z)/18:1(11Z)) (SMP0079143); Cardiolipin Biosynthesis CL(18:1(9Z)/16:1(9Z)/22:5(7Z,10Z,13Z,16Z,19Z)/18:1(9Z)) (SMP0079144); Cardiolipin Biosynthesis CL(18:1(9Z)/16:1(9Z)/22:5(7Z,10Z,13Z,16Z,19Z)/22:5(4Z,7Z,10Z,13Z,16Z)) (SMP0079145); Cardiolipin Biosynthesis CL(18:1(9Z)/16:1(9Z)/22:5(7Z,10Z,13Z,16Z,19Z)/22:5(7Z,10Z,13Z,16Z,19Z)) (SMP0079146); Cardiolipin Biosynthesis CL(18:1(9Z)/16:1(9Z)/22:6(4Z,7Z,10Z,13Z,16Z,19Z)/16:1(9Z)) (SMP0079147); Cardiolipin Biosynthesis CL(18:1(9Z)/16:1(9Z)/22:6(4Z,7Z,10Z,13Z,16Z,19Z)/18:1(11Z)) (SMP0079148); Cardiolipin Biosynthesis CL(18:1(9Z)/16:1(9Z)/22:6(4Z,7Z,10Z,13Z,16Z,19Z)/18:1(9Z)) (SMP0079149); Cardiolipin Biosynthesis CL(18:1(9Z)/16:1(9Z)/22:6(4Z,7Z,10Z,13Z,16Z,19Z)/22:6(4Z,7Z,10Z,13Z,16Z,19Z)) (SMP0079150); Cardiolipin Biosynthesis CL(18:1(9Z)/18:0/18:1(9Z)/16:1(9Z)) (SMP0079151); Cardiolipin Biosynthesis CL(18:1(9Z)/18:0/18:1(9Z)/18:0) (SMP0079152); Cardiolipin Biosynthesis CL(18:1(9Z)/18:0/18:1(9Z)/18:1(11Z)) (SMP0079153); Cardiolipin Biosynthesis CL(18:1(9Z)/18:0/18:1(9Z)/18:1(9Z)) (SMP0079154); Cardiolipin Biosynthesis CL(18:1(9Z)/18:0/18:1(9Z)/18:2(9Z,12Z)) (SMP0079155); Cardiolipin Biosynthesis CL(18:1(9Z)/18:0/18:1(9Z)/20:4(5Z,8Z,11Z,14Z)) (SMP0079156); Cardiolipin Biosynthesis CL(18:1(9Z)/18:0/18:1(9Z)/22:5(4Z,7Z,10Z,13Z,16Z)) (SMP0079157); Cardiolipin Biosynthesis CL(18:1(9Z)/18:0/18:1(9Z)/22:5(7Z,10Z,13Z,16Z,19Z)) (SMP0079158); Cardiolipin Biosynthesis CL(18:1(9Z)/18:0/18:1(9Z)/22:6(4Z,7Z,10Z,13Z,16Z,19Z)) (SMP0079159); Cardiolipin Biosynthesis CL(18:1(9Z)/18:0/18:2(9Z,12Z)/18:0) (SMP0079160); Cardiolipin Biosynthesis CL(18:1(9Z)/18:0/18:2(9Z,12Z)/18:1(11Z)) (SMP0079161); Cardiolipin Biosynthesis CL(18:1(9Z)/18:0/18:2(9Z,12Z)/18:1(9Z)) (SMP0079162); Cardiolipin Biosynthesis CL(18:1(9Z)/18:0/18:2(9Z,12Z)/18:2(9Z,12Z)) (SMP0079163); Cardiolipin Biosynthesis CL(18:1(9Z)/18:0/20:4(5Z,8Z,11Z,14Z)/18:0) (SMP0079164); Cardiolipin Biosynthesis CL(18:1(9Z)/18:0/20:4(5Z,8Z,11Z,14Z)/18:1(11Z)) (SMP0079165); Cardiolipin Biosynthesis CL(18:1(9Z)/18:0/20:4(5Z,8Z,11Z,14Z)/18:1(9Z)) (SMP0079166); Cardiolipin Biosynthesis CL(18:1(9Z)/18:0/20:4(5Z,8Z,11Z,14Z)/20:4(5Z,8Z,11Z,14Z)) (SMP0079167); Cardiolipin Biosynthesis CL(18:1(9Z)/18:0/22:5(4Z,7Z,10Z,13Z,16Z)/18:0) (SMP0079168); Cardiolipin Biosynthesis CL(18:1(9Z)/18:0/22:5(4Z,7Z,10Z,13Z,16Z)/18:1(11Z)) (SMP0079169); Cardiolipin Biosynthesis CL(18:1(9Z)/18:0/22:5(4Z,7Z,10Z,13Z,16Z)/18:1(9Z)) (SMP0079170); Cardiolipin Biosynthesis CL(18:1(9Z)/18:0/22:5(4Z,7Z,10Z,13Z,16Z)/22:5(4Z,7Z,10Z,13Z,16Z)) (SMP0079171); Cardiolipin Biosynthesis CL(18:1(9Z)/18:0/22:5(4Z,7Z,10Z,13Z,16Z)/22:5(7Z,10Z,13Z,16Z,19Z)) (SMP0079172); Cardiolipin Biosynthesis CL(18:1(9Z)/18:0/22:5(7Z,10Z,13Z,16Z,19Z)/18:0) (SMP0079173); Cardiolipin Biosynthesis CL(18:1(9Z)/18:0/22:5(7Z,10Z,13Z,16Z,19Z)/18:1(11Z)) (SMP0079174); Cardiolipin Biosynthesis CL(18:1(9Z)/18:0/22:5(7Z,10Z,13Z,16Z,19Z)/18:1(9Z)) (SMP0079175); Cardiolipin Biosynthesis CL(18:1(9Z)/18:0/22:5(7Z,10Z,13Z,16Z,19Z)/22:5(4Z,7Z,10Z,13Z,16Z)) (SMP0079176); Cardiolipin Biosynthesis CL(18:1(9Z)/18:0/22:5(7Z,10Z,13Z,16Z,19Z)/22:5(7Z,10Z,13Z,16Z,19Z)) (SMP0079177); Cardiolipin Biosynthesis CL(18:1(9Z)/18:0/22:6(4Z,7Z,10Z,13Z,16Z,19Z)/18:0) (SMP0079178); Cardiolipin Biosynthesis CL(18:1(9Z)/18:0/22:6(4Z,7Z,10Z,13Z,16Z,19Z)/18:1(11Z)) (SMP0079179); Cardiolipin Biosynthesis CL(18:1(9Z)/18:0/22:6(4Z,7Z,10Z,13Z,16Z,19Z)/18:1(9Z)) (SMP0079180); Cardiolipin Biosynthesis CL(18:1(9Z)/18:0/22:6(4Z,7Z,10Z,13Z,16Z,19Z)/22:6(4Z,7Z,10Z,13Z,16Z,19Z)) (SMP0079181); Cardiolipin Biosynthesis CL(18:1(9Z)/18:1(11Z)/18:1(9Z)/18:1(11Z)) (SMP0079182); Cardiolipin Biosynthesis CL(18:1(9Z)/18:1(11Z)/18:1(9Z)/18:1(9Z)) (SMP0079183); Cardiolipin Biosynthesis CL(18:1(9Z)/18:1(11Z)/18:1(9Z)/18:2(9Z,12Z)) (SMP0079184); Cardiolipin Biosynthesis CL(18:1(9Z)/18:1(11Z)/18:1(9Z)/20:4(5Z,8Z,11Z,14Z)) (SMP0079185); Cardiolipin Biosynthesis CL(18:1(9Z)/18:1(11Z)/18:1(9Z)/22:5(4Z,7Z,10Z,13Z,16Z)) (SMP0079186); Cardiolipin Biosynthesis CL(18:1(9Z)/18:1(11Z)/18:1(9Z)/22:5(7Z,10Z,13Z,16Z,19Z)) (SMP0079187); Cardiolipin Biosynthesis CL(18:1(9Z)/18:1(11Z)/18:1(9Z)/22:6(4Z,7Z,10Z,13Z,16Z,19Z)) (SMP0079188); Cardiolipin Biosynthesis CL(18:1(9Z)/18:1(11Z)/18:2(9Z,12Z)/16:0) (SMP0079189); Cardiolipin Biosynthesis CL(18:1(9Z)/18:1(11Z)/18:2(9Z,12Z)/16:1(9Z)) (SMP0079190); Cardiolipin Biosynthesis CL(18:1(9Z)/18:1(11Z)/18:2(9Z,12Z)/18:0) (SMP0079191); Cardiolipin Biosynthesis CL(18:1(9Z)/18:1(11Z)/18:2(9Z,12Z)/18:1(11Z)) (SMP0079192); Cardiolipin Biosynthesis CL(18:1(9Z)/18:1(11Z)/18:2(9Z,12Z)/18:1(9Z)) (SMP0079193); Cardiolipin Biosynthesis CL(18:1(9Z)/18:1(11Z)/18:2(9Z,12Z)/18:2(9Z,12Z)) (SMP0079194); Cardiolipin Biosynthesis CL(18:1(9Z)/18:1(11Z)/18:2(9Z,12Z)/20:4(5Z,8Z,11Z,14Z)) (SMP0079195); Cardiolipin Biosynthesis CL(18:1(9Z)/18:1(11Z)/18:2(9Z,12Z)/22:5(4Z,7Z,10Z,13Z,16Z)) (SMP0079196); Cardiolipin Biosynthesis CL(18:1(9Z)/18:1(11Z)/18:2(9Z,12Z)/22:5(7Z,10Z,13Z,16Z,19Z)) (SMP0079197); Cardiolipin Biosynthesis CL(18:1(9Z)/18:1(11Z)/18:2(9Z,12Z)/22:6(4Z,7Z,10Z,13Z,16Z,19Z)) (SMP0079198); Cardiolipin Biosynthesis CL(18:1(9Z)/18:1(11Z)/20:4(5Z,8Z,11Z,14Z)/16:0) (SMP0079199); Cardiolipin Biosynthesis CL(18:1(9Z)/18:1(11Z)/20:4(5Z,8Z,11Z,14Z)/16:1(9Z)) (SMP0079200); Cardiolipin Biosynthesis CL(18:1(9Z)/18:1(11Z)/20:4(5Z,8Z,11Z,14Z)/18:0) (SMP0079201); Cardiolipin Biosynthesis CL(18:1(9Z)/18:1(11Z)/20:4(5Z,8Z,11Z,14Z)/18:1(11Z)) (SMP0079202); Cardiolipin Biosynthesis CL(18:1(9Z)/18:1(11Z)/20:4(5Z,8Z,11Z,14Z)/18:1(9Z)) (SMP0079203); Cardiolipin Biosynthesis CL(18:1(9Z)/18:1(11Z)/20:4(5Z,8Z,11Z,14Z)/18:2(9Z,12Z)) (SMP0079204); Cardiolipin Biosynthesis CL(18:1(9Z)/18:1(11Z)/20:4(5Z,8Z,11Z,14Z)/20:4(5Z,8Z,11Z,14Z)) (SMP0079205); Cardiolipin Biosynthesis CL(18:1(9Z)/18:1(11Z)/20:4(5Z,8Z,11Z,14Z)/22:5(4Z,7Z,10Z,13Z,16Z)) (SMP0079206); Cardiolipin Biosynthesis CL(18:1(9Z)/18:1(11Z)/20:4(5Z,8Z,11Z,14Z)/22:5(7Z,10Z,13Z,16Z,19Z)) (SMP0079207); Cardiolipin Biosynthesis CL(18:1(9Z)/18:1(11Z)/20:4(5Z,8Z,11Z,14Z)/22:6(4Z,7Z,10Z,13Z,16Z,19Z)) (SMP0079208); Cardiolipin Biosynthesis CL(18:1(9Z)/18:1(11Z)/22:5(4Z,7Z,10Z,13Z,16Z)/16:0) (SMP0079209); Cardiolipin Biosynthesis CL(18:1(9Z)/18:1(11Z)/22:5(4Z,7Z,10Z,13Z,16Z)/16:1(9Z)) (SMP0079210); Cardiolipin Biosynthesis CL(18:1(9Z)/18:1(11Z)/22:5(4Z,7Z,10Z,13Z,16Z)/18:0) (SMP0079211); Cardiolipin Biosynthesis CL(18:1(9Z)/18:1(11Z)/22:5(4Z,7Z,10Z,13Z,16Z)/18:1(11Z)) (SMP0079212); Cardiolipin Biosynthesis CL(18:1(9Z)/18:1(11Z)/22:5(4Z,7Z,10Z,13Z,16Z)/18:1(9Z)) (SMP0079213); Cardiolipin Biosynthesis CL(18:1(9Z)/18:1(11Z)/22:5(4Z,7Z,10Z,13Z,16Z)/18:2(9Z,12Z)) (SMP0079214); Cardiolipin Biosynthesis CL(18:1(9Z)/18:1(11Z)/22:5(4Z,7Z,10Z,13Z,16Z)/20:4(5Z,8Z,11Z,14Z)) (SMP0079215); Cardiolipin Biosynthesis CL(18:1(9Z)/18:1(11Z)/22:5(4Z,7Z,10Z,13Z,16Z)/22:5(4Z,7Z,10Z,13Z,16Z)) (SMP0079216); Cardiolipin Biosynthesis CL(18:1(9Z)/18:1(11Z)/22:5(4Z,7Z,10Z,13Z,16Z)/22:5(7Z,10Z,13Z,16Z,19Z)) (SMP0079217); Cardiolipin Biosynthesis CL(18:1(9Z)/18:1(11Z)/22:5(4Z,7Z,10Z,13Z,16Z)/22:6(4Z,7Z,10Z,13Z,16Z,19Z)) (SMP0079218); Cardiolipin Biosynthesis CL(18:1(9Z)/18:1(11Z)/22:5(7Z,10Z,13Z,16Z,19Z)/16:0) (SMP0079219); Cardiolipin Biosynthesis CL(18:1(9Z)/18:1(11Z)/22:5(7Z,10Z,13Z,16Z,19Z)/16:1(9Z)) (SMP0079220); Cardiolipin Biosynthesis CL(18:1(9Z)/18:1(11Z)/22:5(7Z,10Z,13Z,16Z,19Z)/18:0) (SMP0079221); Cardiolipin Biosynthesis CL(18:1(9Z)/18:1(11Z)/22:5(7Z,10Z,13Z,16Z,19Z)/18:1(11Z)) (SMP0079222); Cardiolipin Biosynthesis CL(18:1(9Z)/18:1(11Z)/22:5(7Z,10Z,13Z,16Z,19Z)/18:1(9Z)) (SMP0079223); Cardiolipin Biosynthesis CL(18:1(9Z)/18:1(11Z)/22:5(7Z,10Z,13Z,16Z,19Z)/18:2(9Z,12Z)) (SMP0079224); Cardiolipin Biosynthesis CL(18:1(9Z)/18:1(11Z)/22:5(7Z,10Z,13Z,16Z,19Z)/20:4(5Z,8Z,11Z,14Z)) (SMP0079225); Cardiolipin Biosynthesis CL(18:1(9Z)/18:1(11Z)/22:5(7Z,10Z,13Z,16Z,19Z)/22:5(4Z,7Z,10Z,13Z,16Z)) (SMP0079226); Cardiolipin Biosynthesis CL(18:1(9Z)/18:1(11Z)/22:5(7Z,10Z,13Z,16Z,19Z)/22:5(7Z,10Z,13Z,16Z,19Z)) (SMP0079227); Cardiolipin Biosynthesis CL(18:1(9Z)/18:1(11Z)/22:5(7Z,10Z,13Z,16Z,19Z)/22:6(4Z,7Z,10Z,13Z,16Z,19Z)) (SMP0079228); Cardiolipin Biosynthesis CL(18:1(9Z)/18:1(11Z)/22:6(4Z,7Z,10Z,13Z,16Z,19Z)/16:0) (SMP0079229); Cardiolipin Biosynthesis CL(18:1(9Z)/18:1(11Z)/22:6(4Z,7Z,10Z,13Z,16Z,19Z)/16:1(9Z)) (SMP0079230); Cardiolipin Biosynthesis CL(18:1(9Z)/18:1(11Z)/22:6(4Z,7Z,10Z,13Z,16Z,19Z)/18:0) (SMP0079231); Cardiolipin Biosynthesis CL(18:1(9Z)/18:1(11Z)/22:6(4Z,7Z,10Z,13Z,16Z,19Z)/18:1(11Z)) (SMP0079232); Cardiolipin Biosynthesis CL(18:1(9Z)/18:1(11Z)/22:6(4Z,7Z,10Z,13Z,16Z,19Z)/18:1(9Z)) (SMP0079233); Cardiolipin Biosynthesis CL(18:1(9Z)/18:1(11Z)/22:6(4Z,7Z,10Z,13Z,16Z,19Z)/18:2(9Z,12Z)) (SMP0079234); Cardiolipin Biosynthesis CL(18:1(9Z)/18:1(11Z)/22:6(4Z,7Z,10Z,13Z,16Z,19Z)/20:4(5Z,8Z,11Z,14Z)) (SMP0079235); Cardiolipin Biosynthesis CL(18:1(9Z)/18:1(11Z)/22:6(4Z,7Z,10Z,13Z,16Z,19Z)/22:5(4Z,7Z,10Z,13Z,16Z)) (SMP0079236); Cardiolipin Biosynthesis CL(18:1(9Z)/18:1(11Z)/22:6(4Z,7Z,10Z,13Z,16Z,19Z)/22:5(7Z,10Z,13Z,16Z,19Z)) (SMP0079237); Cardiolipin Biosynthesis CL(18:1(9Z)/18:1(11Z)/22:6(4Z,7Z,10Z,13Z,16Z,19Z)/22:6(4Z,7Z,10Z,13Z,16Z,19Z)) (SMP0079238); Cardiolipin Biosynthesis CL(18:1(9Z)/18:1(9Z)/18:1(9Z)/18:1(9Z)) (SMP0079239); Cardiolipin Biosynthesis CL(18:1(9Z)/18:1(9Z)/18:1(9Z)/18:2(9Z,12Z)) (SMP0079240); Cardiolipin Biosynthesis CL(18:1(9Z)/18:1(9Z)/18:1(9Z)/20:4(5Z,8Z,11Z,14Z)) (SMP0079241); Cardiolipin Biosynthesis CL(18:1(9Z)/18:1(9Z)/18:1(9Z)/22:5(4Z,7Z,10Z,13Z,16Z)) (SMP0079242); Cardiolipin Biosynthesis CL(18:1(9Z)/18:1(9Z)/18:1(9Z)/22:5(7Z,10Z,13Z,16Z,19Z)) (SMP0079243); Cardiolipin Biosynthesis CL(18:1(9Z)/18:1(9Z)/18:1(9Z)/22:6(4Z,7Z,10Z,13Z,16Z,19Z)) (SMP0079244); Cardiolipin Biosynthesis CL(18:1(9Z)/18:1(9Z)/18:2(9Z,12Z)/16:0) (SMP0079245); Cardiolipin Biosynthesis CL(18:1(9Z)/18:1(9Z)/18:2(9Z,12Z)/16:1(9Z)) (SMP0079246); Cardiolipin Biosynthesis CL(18:1(9Z)/18:1(9Z)/18:2(9Z,12Z)/18:0) (SMP0079247); Cardiolipin Biosynthesis CL(18:1(9Z)/18:1(9Z)/18:2(9Z,12Z)/18:1(11Z)) (SMP0079248); Cardiolipin Biosynthesis CL(18:1(9Z)/18:1(9Z)/18:2(9Z,12Z)/18:1(9Z)) (SMP0079249); Cardiolipin Biosynthesis CL(18:1(9Z)/18:1(9Z)/18:2(9Z,12Z)/18:2(9Z,12Z)) (SMP0079250); Cardiolipin Biosynthesis CL(18:1(9Z)/18:1(9Z)/18:2(9Z,12Z)/20:4(5Z,8Z,11Z,14Z)) (SMP0079251); Cardiolipin Biosynthesis CL(18:1(9Z)/18:1(9Z)/18:2(9Z,12Z)/22:5(4Z,7Z,10Z,13Z,16Z)) (SMP0079252); Cardiolipin Biosynthesis CL(18:1(9Z)/18:1(9Z)/18:2(9Z,12Z)/22:5(7Z,10Z,13Z,16Z,19Z)) (SMP0079253); Cardiolipin Biosynthesis CL(18:1(9Z)/18:1(9Z)/18:2(9Z,12Z)/22:6(4Z,7Z,10Z,13Z,16Z,19Z)) (SMP0079254); Cardiolipin Biosynthesis CL(18:1(9Z)/18:1(9Z)/20:4(5Z,8Z,11Z,14Z)/16:0) (SMP0079255); Cardiolipin Biosynthesis CL(18:1(9Z)/18:1(9Z)/20:4(5Z,8Z,11Z,14Z)/16:1(9Z)) (SMP0079256); Cardiolipin Biosynthesis CL(18:1(9Z)/18:1(9Z)/20:4(5Z,8Z,11Z,14Z)/18:0) (SMP0079257); Cardiolipin Biosynthesis CL(18:1(9Z)/18:1(9Z)/20:4(5Z,8Z,11Z,14Z)/18:1(11Z)) (SMP0079258); Cardiolipin Biosynthesis CL(18:1(9Z)/18:1(9Z)/20:4(5Z,8Z,11Z,14Z)/18:1(9Z)) (SMP0079259); Cardiolipin Biosynthesis CL(18:1(9Z)/18:1(9Z)/20:4(5Z,8Z,11Z,14Z)/18:2(9Z,12Z)) (SMP0079260); Cardiolipin Biosynthesis CL(18:1(9Z)/18:1(9Z)/20:4(5Z,8Z,11Z,14Z)/20:4(5Z,8Z,11Z,14Z)) (SMP0079261); Cardiolipin Biosynthesis CL(18:1(9Z)/18:1(9Z)/20:4(5Z,8Z,11Z,14Z)/22:5(4Z,7Z,10Z,13Z,16Z)) (SMP0079262); Cardiolipin Biosynthesis CL(18:1(9Z)/18:1(9Z)/20:4(5Z,8Z,11Z,14Z)/22:5(7Z,10Z,13Z,16Z,19Z)) (SMP0079263); Cardiolipin Biosynthesis CL(18:1(9Z)/18:1(9Z)/20:4(5Z,8Z,11Z,14Z)/22:6(4Z,7Z,10Z,13Z,16Z,19Z)) (SMP0079264); Cardiolipin Biosynthesis CL(18:1(9Z)/18:1(9Z)/22:5(4Z,7Z,10Z,13Z,16Z)/16:0) (SMP0079265); Cardiolipin Biosynthesis CL(18:1(9Z)/18:1(9Z)/22:5(4Z,7Z,10Z,13Z,16Z)/16:1(9Z)) (SMP0079266); Cardiolipin Biosynthesis CL(18:1(9Z)/18:1(9Z)/22:5(4Z,7Z,10Z,13Z,16Z)/18:0) (SMP0079267); Cardiolipin Biosynthesis CL(18:1(9Z)/18:1(9Z)/22:5(4Z,7Z,10Z,13Z,16Z)/18:1(11Z)) (SMP0079268); Cardiolipin Biosynthesis CL(18:1(9Z)/18:1(9Z)/22:5(4Z,7Z,10Z,13Z,16Z)/18:1(9Z)) (SMP0079269); Cardiolipin Biosynthesis CL(18:1(9Z)/18:1(9Z)/22:5(4Z,7Z,10Z,13Z,16Z)/18:2(9Z,12Z)) (SMP0079270); Cardiolipin Biosynthesis CL(18:1(9Z)/18:1(9Z)/22:5(4Z,7Z,10Z,13Z,16Z)/20:4(5Z,8Z,11Z,14Z)) (SMP0079271)